Troponin release into serum in cardiac injury associated with COVID-19 patients
Mechanisms of troponin release into serum in cardiac injury associated with COVID-19 patients. R. John Solaro, et al. Int J Cardiol Cardiovasc Dis. ;1(2):41-47. PMC8562719, F1

A hypothesis for mechanisms of release of cardiac troponins into serum in COVID-19 patients. Current evidence indicates that SARS-CoV-2 infects cardiac myocytes by binding to ACE2 and entering the cell by endocytosis and eventually releasing single-stranded mRNA that replicates. Lower levels of ACE2 induce an increase in AngII levels, an increase in binding to the AT1R, and activation of Gq and β-arrestin signaling (shown in green). Signaling via Gq induces maladaptations whereas signaling via β-arrestin not only desensitizes the receptor but also induces adaptive responses. With the elevation in AngII, there is generation of Ang [–], as a cardioprotective biased ligand favoring β-arrestin signaling over the Gq pathway. Also noted is evidence that with activation of β-arrestin signaling either by AngII or biased ligands there is an induction of its translocation directly to the sarcomeres thick and thin filaments illustrated in the lower left, as well as indicated in a cytoplasmic pool of cTn. Together with co-morbidities listed in the left-most panel, the dysfunctional AngII signaling arising from infection with SARS-CoV-2 leads to frank necrosis or membrane instabilities in which cTn is released from the cytoplasmic and likely the sarcomeric pool to the serum. AMI: Acute Myocardial Infarction; ROS: reactive oxygen species; ss mRNA: single stranded mRNA; AngII: Angiotensin II; ARB: Angiotensin Receptor Blocker; ACE2: Angiotensin Converting Enzyme 2; PKC: Protein Kinase C; See discussion in text and reference [] for further information.
